Oxidative stress mechanism: mitochondrial oxidative phosphorylation generates superoxide radicals (O2•-) due to electron leakage from the electron transport chain
Moringa oleifera as a multifunctional feed additive: synergistic nutritional and immunomodulatory mechanisms in livestock production. Raza Mohai Ud Din, et al. Front Nutr. 2025;12(NA). PMC12226292, F4

(a) Oxidative stress mechanism: mitochondrial oxidative phosphorylation generates superoxide radicals (O2•-) due to electron leakage from the electron transport chain. These radicals further transform into reactive oxygen species (ROS), including hydrogen peroxide (H2O2) and highly reactive hydroxyl radicals (OH•). When ROS production overwhelms cellular antioxidant defenses, it leads to an imbalance that attacks polyunsaturated fatty acids in cell membranes, initiating lipid peroxidation. Byproducts of lipid peroxidation subsequently cause DNA damage and overall oxidative cell damage. (b) M. oleifera’s antioxidant action: M. oleifera combats oxidative stress through its bioactive components, including quercetin, beta-carotene, vitamin C, and chlorogenic acid, which provide potent antioxidant protection. These antioxidants directly scavenge ROS and neutralize free radicals like superoxide (O2•-). M. oleifera also enhances the activity of key antioxidant enzymes such as superoxide dismutase (SOD), catalase (CAT), and glutathione peroxidase (GPx)1, enhancing cellular defense against oxidative damage. By scavenging ROS and boosting antioxidant enzyme activities, M. oleifera reduces lipid damage in membranes. Furthermore, M. oleifera modulates cellular signaling pathways, including NF-κB and MAPK, which regulate inflammatory responses triggered by oxidative stress, thereby ensuring cell health through its rigorous antioxidant properties

Candidate Homo sapiens genes, from OCR of the figure and alias matching: PUM3, MTSS1, SOD1, SOD2, SOD3, CAT, CRAT, GLYAT, GPX1, GPX2, GPX3, GPX4, GPX5, GPX6, GPX7, GPX8, MAPK1, MAPK3, MAPK11, MAPK12, MAPK13, MAPK14, MAPK8, MAPK9, MAPK10
